MNXR182043: quinone reductase

Reaction: NADH (MNXM10) + 2-demethylmenaquinone-10 (MNXM17199) + H(+) (MNXM1) = 2-demethylmenaquinol-10 (MNXM8523) + NAD(+) (MNXM8)
Mass and charge balanced.
Compounds:
- NADH (MNXM10; chebi:57945), C21H27N7O14P2, charge -2, SMILES NC(=O)C1=CN([C@@H]2O[C@H](COP(=O)([O-])OP(=O)([O-])OC[C@H]3O[C@@H](N4C=NC5=C4N=CN=C5N)[C@H](O)[C@@H]3O)[C@@H](O)[C@H]2O)C=CC1
- 2-demethylmenaquinone-10 (MNXM17199; metacycM:CPD-9968), C60H86O2, charge 0, SMILES CC(C)=CCC/C(C)=C/CC/C(C)=C/CC/C(C)=C/CC/C(C)=C/CC/C(C)=C/CC/C(C)=C/CC/C(C)=C/CC/C(C)=C/CC/C(C)=C/CC1=CC(=O)C2=C(C=CC=C2)C1=O
- H(+) (MNXM1; mnx:PROTON), H, charge 1, SMILES [H+]
- 2-demethylmenaquinol-10 (MNXM8523; chebi:84546), C60H88O2, charge 0, SMILES CC(C)=CCC/C(C)=C/CC/C(C)=C/CC/C(C)=C/CC/C(C)=C/CC/C(C)=C/CC/C(C)=C/CC/C(C)=C/CC/C(C)=C/CC/C(C)=C/CC1=CC(O)=C2C=CC=CC2=C1O
- NAD(+) (MNXM8; chebi:57540), C21H26N7O14P2, charge -1, SMILES NC(=O)C1=CC=C[N+]([C@@H]2O[C@H](COP(=O)([O-])OP(=O)([O-])OC[C@H]3O[C@@H](N4C=NC5=C4N=CN=C5N)[C@H](O)[C@@H]3O)[C@@H](O)[C@H]2O)=C1
EC numbers: 1.6.5.2 (NAD(P)H dehydrogenase (quinone))

The same reaction in each source database:
- ModelSEED rxn36803 (quinone reductase; DT-diaphorase; NAD(P)H dehydrogenase; NAD(P)H dehydrogenase (quinone); NAD(P)H menadione reductase; NAD(P)H-quinone dehydrogenase; NAD(P)H-quinone oxidoreductase; NAD(P)H2 dehydrogenase (quinone); NAD(P)H: (quinone-acceptor)oxidoreductase; NAD(P)H: menadione oxidoreductase; NAD(P)H:(quinone-acceptor) oxidoreductase; NAD(P)H:quinone oxidoreductase; NADH-menadione reductase; NQO1; NQOR-RXN.c.metaexp.CPD-12119_CPD-9968_NAD_NADH; QR1; dehydrogenase, reduced nicotinamide adenine dinucleotide (phosphate, quinone); diaphorase; flavoprotein NAD(P)H-quinone reductase; menadione oxidoreductase; menadione reductase; naphthoquinone reductase; p-benzoquinone reductase; phylloquinone reductase; reduced NAD(P)H dehydrogenase; reduced nicotinamide-adenine dinucleotide (phosphate) dehydrogenase; viologen accepting pyridine nucleotide oxidoreductase; vitamin K reductase; vitamin-K reductase): NADH + H+ + DMK-10 = NAD + DMKH2-10
- ModelSEED rxn36879 (quinone reductase; DT-diaphorase; NAD(P)H dehydrogenase; NAD(P)H dehydrogenase (quinone); NAD(P)H menadione reductase; NAD(P)H-quinone dehydrogenase; NAD(P)H-quinone oxidoreductase; NAD(P)H2 dehydrogenase (quinone); NAD(P)H: (quinone-acceptor)oxidoreductase; NAD(P)H: menadione oxidoreductase; NAD(P)H:(quinone-acceptor) oxidoreductase; NAD(P)H:quinone oxidoreductase; NADH-menadione reductase; NQO1; NQOR-RXN.d.metaexp.CPD-12119_CPD-9968_NAD_NADH; QR1; dehydrogenase, reduced nicotinamide adenine dinucleotide (phosphate, quinone); diaphorase; flavoprotein NAD(P)H-quinone reductase; menadione oxidoreductase; menadione reductase; naphthoquinone reductase; p-benzoquinone reductase; phylloquinone reductase; reduced NAD(P)H dehydrogenase; reduced nicotinamide-adenine dinucleotide (phosphate) dehydrogenase; viologen accepting pyridine nucleotide oxidoreductase; vitamin K reductase; vitamin-K reductase): NADH + H+ + DMK-10 = NAD + DMKH2-10
